HER2 family pathways, targeted therapies, and treatment resistance
Bidirectional Crosstalk between the Estrogen Receptor and Human Epidermal Growth Factor Receptor 2 Signaling Pathways in Breast Cancer: Molecular Basis and Clinical Implications. Mario Giuliano, et al. Breast Care (Basel). 2013 Aug;8(4):256-262. PMC3808214, Fig. 2

HER2 family pathways, targeted therapies, and treatment resistance. (A) HER signaling pathway as dominant driver of tumor cell growth and survival. Ligand-bound HER homo- and heterodimers, and HER2 homodimers in HER2+ tumors, activate downstream pathways (e.g. p42/44 MAPK and Akt), which in turn modulate the levels or activities of various transcription factors (TF) and their coregulators (such as coactivators, CoA). Activation of this core signaling process leads to changes in gene expression that ultimately mediate proliferation and survival stimuli. (B) ER signaling as mechanism of resistance to anti-HER2 therapy. Potent inhibition of the HER receptor layer by trastuzumab (T), lapatinib (L), pertuzumab (P), and trastuzumab-emtansine (T-DM1), as single agents or in combination, leads to effective blockade of downstream signaling, resulting in arrest of proliferation and induction of apoptosis. However, effective HER inhibition can lead to restoration/reactivation of ER signaling, which in turn provides alternative survival and proliferation stimuli leading to anti-HER2 resistance.
